A drug group

Name of this drug group: Deudextromethorphan
KEGG drug group DG02926

[Members]
- D11152  Deudextromethorphan (USAN/INN)
- D11153  Deudextromethorphan hydrobromide (USAN)
